Chlorisondamine
Canis lupus familiaris, Comparative Toxicogenomics Database, MeSH D002714

Effects on cell and tissue processes:
- [Pergolide co-treated with Chlorisondamine] results in increased regulation of blood pressure, in Blood Vessels (PMID 2934543)
